BMX (BMX non-receptor tyrosine kinase)
Signalling relations curated in SPIKE. Organism: Homo sapiens.

- Interacts with: CAV1 (IP) [PMID 16189514]; CASP3 (IP) [PMID 16189514]; PTK2 (IP) [PMID 16189514]; PIM1 (Y2H) [PMID 16186805, 17145710]; ERBB2 [PMID 16273093]; EGFR [PMID 16273093]; CRK [PMID 17474147]; RUFY1 (IP) [PMID 16189514]; TP53 (Y2H) [PMID 16186805, 17145710]; GAB1 [PMID 16186805]; STAT1 (IP) [PMID 16189514]; STAT3 (IP) [PMID 16189514]; STAT5A (IP) [PMID 16189514]; SRC (IP) [PMID 16189514]